4-fluorocyclohexadiene-cis,cis-1,2-diol-1-carboxylate:NAD+oxidoreductase (decarboxylating)
KEGG reaction R08113

Equation:
4-Fluorocyclohexadiene-cis,cis-1,2-diol-1-carboxylate + NAD+ <=> 4-Fluorocatechol + NADH + CO2 + H+

Compounds:
NAD+ (C00003, C21H28N7O14P2)
NADH (C00004, C21H29N7O14P2)
CO2 (C00011, CO2)
H+ (C00080, H)
4-Fluorocatechol (C16473, C6H5FO2)
4-Fluorocyclohexadiene-cis,cis-1,2-diol-1-carboxylate (C16480, C7H7FO4)

Substrate-product pairs:
NAD+ / NADH (RC00001)
4-Fluorocatechol / 4-Fluorocyclohexadiene-cis,cis-1,2-diol-1-carboxylate (RC00271)

Pathways:
Fluorobenzoate degradation (map00364)
Metabolic pathways (map01100)
Microbial metabolism in diverse environments (map01120)
Degradation of aromatic compounds (map01220)

Enzymes:
1,6-dihydroxycyclohexa-2,4-diene-1-carboxylate dehydrogenase (EC 1.3.1.25)

Orthologs:
dihydroxycyclohexadiene carboxylate dehydrogenase (benD-xylL, K05783)
